Compound: Aliphatic aldoxime
KEGG compound C02658

[Properties]
  Formula: CH2NOR

[Reactions]
  Aliphatic aldoxime <=> Aliphatic nitrile + H2O (R02827, EC 4.8.1.2)
  Aldoxime + CO2 <=> 2-Oxoacid oxime (R04009, EC 1.14.13.-)
  Amino acid + 2 Oxygen + 2 NADPH + 2 H+ <=> Aldoxime + 2 NADP+ + 3 H2O + CO2 (R08684, EC 1.14.13.-)
  Aldoxime + NADPH + Oxygen + L-Cysteine + H+ <=> S-Alkyl-thiohydroximate + NADP+ + 2 H2O (R08685, EC 1.14.-.-)

[Comment]
  Generic compound in reaction hierarchy

[Cross-references]
  PubChem: 5631
  ChEBI: 22307 28465
